(GalA)1 (GalN)1 (GalNAc)1 (Glc)1 (GlcN)2 (Kdo)2 (LAra4N)1 (Lgro-manHep)4 (gro-manHep)1
KEGG glycan G11285

Properties
- Mass: 2575.3
- Composition: (GalA)1 (GalN)1 (GalNAc)1 (Glc)1 (GlcN)2 (Kdo)2 (LAra4N)1 (Lgro-manHep)4 (gro-manHep)1

Comment
- 1-4,6:link to positions 4 and 6 to the galactosamine as a cyclic acetal

References
- Vinogradov E and Sidorczyk Z. The structure of the carbohydrate backbone of the core-lipid A region of the lipopolysaccharide from Proteus penneri strain 40: new Proteus strains containing open-chain acetal-linked N-acetylgalactosamine in the core part of the LPS. Carbohydr Res 330:537-40 (2001) PMID:11269407
